C19orf80: innate immunity interactions
Curated in InnateDB. Organism: Homo sapiens.

- C19orf80 interacts with RCHY1 (physical association). coimmunoprecipitation, epithelial cell, embryonic kidney cell line, PMID 21988832